Reaction: H2O + N-(5-Phospho-4-pyridoxyl)phenylalanine <-> Phosphate + 4-Pyridoxylphenylalanine (SABIO-RK)
MetaNetX Reaction: MNXR129569

Homo sapiens: pyridoxal phosphatase (EC 3.1.3.74).
  - H2O + N-(5-Phospho-4-pyridoxyl)phenylalanine => 4-Pyridoxylphenylalanine + Phosphate; pH 7.4, 37 °C; concentration(N-(5-Phospho-4-pyridoxyl)phenylalanine) 5e-06 to 8e-05 M, Vmax 5.033e-05 ± 2.833e-06 mol s^-1 g^-1, Km(N-(5-Phospho-4-pyridoxyl)phenylalanine) 8.24e-06 ± 4.2e-07 M, Vmax/Km(N-(5-Phospho-4-pyridoxyl)phenylalanine) 3.083e+04 s^-1 g^-1, concentration(unknown compound) 2e-05 to 0.00016 mg/ml